Relations of Homo sapiens KRTAP21-3 in Comparative Toxicogenomics Database, through Pathway Commons

KRTAP21-3 is affected by cadmium atom [PMID 35301059].